Ortholog: putative membrane protein
KEGG ortholog K08988
